Enzyme: opheline kinase
EC 2.7.3.7
Class: Transferases > Transferring phosphorus-containing groups > Phosphotransferases with a nitrogenous group as acceptor
Systematic name: ATP:guanidinoethyl-methyl-phosphate phosphotransferase

## Reaction
- ATP + guanidinoethyl methyl phosphate = ADP + N'-phosphoguanidinoethyl methylphosphate

## Reactions in KEGG
- ATP + Guanidinoethyl methyl phosphate <=> ADP + N'-Phosphoguanidinoethyl methyl phosphate (R04388)

## Substrates
- ATP; guanidinoethyl methyl phosphate

## Products
- ADP; N'-phosphoguanidinoethyl methylphosphate

## Comment
- Has a little activity on taurocyamine, lombricine and phosphotaurocyamine.

## History
- EC 2.7.3.7 created 1972

## References
- Van Thoai N et al. [On new adenosine-5'-triphosphoric acid: guanidine phosphotransferase, opheline kinase] Biochim Biophys Acta 113:542-50 (1966) PMID:5916337
